3-Sulfocatechol (cpd03777) in ModelSEED biochemistry

formula C6H5O5S, charge -1, mass 189.0; SMILES O=S(=O)([O-])c1cccc(O)c1O; InChIKey VZYDKJOUEPFKMW-UHFFFAOYSA-M

Synonyms: 2,3-Dihydroxybenzenesulfonate; 2,3-dihydroxybenzenesulfonate; 3SC

KEGG C06336; MetaCyc 3-SULFOCATECHOL; ChEBI 33565

Formed in:
- NADH + O2 + 2 H+ + Orthanilic acid => NAD + NH3 + 3-Sulfocatechol (rxn03496, EC 1.14.12.14)
Consumed in:
- H2O + O2 + 3-Sulfocatechol => 2 H+ + Sulfite + 2-Hydroxymuconate (rxn07602, EC 1.13.11.2)
- O2 + 3-Sulfocatechol => H+ + Sulfo-Aldehydes (rxn18918, EC 1.13.11.-)
- H2O + O2 + 3-Sulfocatechol => 2 H+ + Sulfite + (2Z,4E)-2-hydroxyhexa-2,4-dienedioate (rxn45782)